DCLRE1A (DNA cross-link repair 1A)
Signalling relations curated in SPIKE. Organism: Homo sapiens.

Upstream: ATR activates (+) DCLRE1A by phosphorylation [Zhang 2004, PMID 15456891]
Upstream: ATM activates (+) DCLRE1A by phosphorylation [Zhang 2004, PMID 15456891] [Akhter 2008, PMID 18848520]
Interacts with: TP53BP1 (IP) [PMID 18848520]